4-Hydroxybenzoyl-pks15 (cpd37008) in ModelSEED biochemistry

formula C21H30N3O10PR2S, charge 0; SMILES *[NH2+][C@@H](COP(=O)([O-])OCC(C)(C)[C@@H](O)C(=O)NCCC(=O)NCCSC(=O)c1ccc(O)cc1)C(*)=O

Synonyms: 4-hydroxybenzoyl-[4-hydroxyphenylalkanoate synthase]; 4-hydroxybenzoyl-[PKS15/1]; O-[S-(4-hydroxybenzoyl)pantetheine-4'-phosphoryl]-L-serine(1-) residue; O-[S-(4-hydroxybenzyl)pantetheine-4'-phosphoryl]serine residue

MetaCyc 4-Hydroxybenzoyl-pks15; ChEBI 138321

Formed in:
- ATP + 4-Hydroxybenzoate + ACP <=> PPi + AMP + 4-Hydroxybenzoyl-pks15 (rxn47226, EC 6.2.1.50)
- ACP + 4-hydroxybenzoyl-adenylate <=> AMP + H+ + 4-Hydroxybenzoyl-pks15 (rxn47477)
Consumed in:
- 18 NADPH + 27 H+ + 9 Malonyl-CoA + 4-Hydroxybenzoyl-pks15 <=> 9 H2O + 18 NADP + 9 CoA + 9 CO2 + 4-hydroxyphenylnonadecanoyl-PKS15 (rxn42040, EC 2.3.1.261)
- 16 NADPH + 24 H+ + 8 Malonyl-CoA + 4-Hydroxybenzoyl-pks15 <=> 8 H2O + 16 NADP + 8 CoA + 8 CO2 + 4-hydroxyphenylheptadecanoyl-PKS15 (rxn43661)